T-toxin biosynthetic gene cluster (FunBGCs FBGC00312)

Organism: Bipolaris maydis C4
Core enzymes: HR-PKS

Genes, in cluster order
- PKS1 (AAB08104.3): polyketide synthase PKS1

References: PMID 8953776, PMID 20192833, doi:10.1105/tpc.8.11.2139